stage V sporulation protein AF
KEGG ortholog K06408
Symbol: spoVAF

Functional classification:
KEGG Orthology (KO) > Not Included in Pathway or Brite > Unclassified: signaling and cellular processes > Cell growth

Genes in model organisms:
Bacillus subtilis subsp. subtilis 168: spoVAF
